Operon: ecsA->ecsC operon
Species: Bacillus subtilis 168
Database: SubtiWiki

Genes in order:
1. ecsA (BSU_10040): ABC transporter (ATP-binding protein)
2. ecsB (BSU_10050): ABC transporter ( membrane protein)
3. ecsC (BSU_10060): unknown
